MetaCyc pathway: apigeninidin 5-O-glucoside biosynthesis

3 reactions in ModelSEED biochemistry, ordered through shared intermediates.

1. rxn04462 | (2S)-flavan-4-ol:NADP+ 4-oxidoreductase | NADPH + H+ + Naringenin <=> NADP + Apiforol | EC 1.1.1.234; dG'0 -2.1 +/- 0.4 kcal/mol (eQuilibrator)
2. rxn45843 | apiforol oxygenase | O2 + 2-Oxoglutarate + Apiforol => 2 H2O + CO2 + Succinate + Apigeninidin
3. rxn46819 | unnamed reaction | UDP-glucose + Apigeninidin => UDP + H+ + apigeninidin 5-O-glucoside | dG'0 -18.5 +/- 0.5 kcal/mol (eQuilibrator)

Classes: Anthocyanin Biosynthesis; Flavonoid Biosynthesis; Phenylpropanoid Derivative Biosynthesis; Secondary Metabolite Biosynthesis